# sotrastaurin
Type: synthetic organic

Targets:
1. protein kinase C alpha [PRKCA] (inhibitor, inhibition; pIC50 8.7; human; PMID 19827831)
2. protein kinase C beta [PRKCB] (inhibitor, inhibition; pIC50 8.7; human; PMID 19827831)
3. protein kinase C delta [PRKCD] (inhibitor, inhibition; pIC50 8.9; human; PMID 19827831)
4. protein kinase C epsilon [PRKCE] (inhibitor, inhibition; pIC50 8.2; human; PMID 19827831)
5. protein kinase C eta [PRKCH] (inhibitor, inhibition; pIC50 8.2; human; PMID 19827831)
6. protein kinase C theta [PRKCQ] (inhibitor, inhibition; pIC50 9.0; human; PMID 19827831)